# SH3 and cysteine-rich domain-containing protein 2
KEGG ortholog K23712
Symbol: STAC2

[Functional classification]
- KEGG Orthology (KO) > Brite Hierarchies > Protein families: signaling and cellular processes > Domain-containing proteins not elsewhere classified
- Domain-containing proteins not elsewhere classified > Src homology (SH) domain-containing proteins > Other SH2 and SH3-containing proteins

[Genes in model organisms]
- Homo sapiens (human): STAC2
- Mus musculus (house mouse): Stac2
- Drosophila melanogaster (fruit fly): Stacl
- Rattus norvegicus (rat): Stac2

[Cross-references]
- TC: 8.A.34.1

[References]
- Polster A et al. Stac adaptor proteins regulate trafficking and function of muscle and neuronal L-type Ca2+ channels. Proc Natl Acad Sci U S A 112:602-6 (2015) doi:10.1073/pnas.1423113112
